# Pigf
Organism: Mus musculus
Protein name: GPI ethanolamine phosphate transferase, stabilizing subunit

Receptors in cell-cell communication lists:
Flt1 (Vascular endothelial growth factor receptor 1): listed by Baccin 2020, LIANA mouse consensus, Skelly 2018; membrane ligand; curators' verdict: incorrect
A0A0R4J0A4: listed by OmniPath ligrecextra; PMID 22177802, 7929268